MNXR197398: R08037

Reaction: 2 2,4',6,6'-Tetranitro-2',4-azoxytoluene (MNXM1370729) + 4 H2O (WATER) = 2 4-hydroxylamino-2,6-dinitrotoluene (MNXM1803) + 2 2-hydroxylamino-4,6-dinitrotoluene (MNXM2475) + O2 (MNXM735438)
Mass and charge balanced.
Compounds:
- 2,4',6,6'-Tetranitro-2',4-azoxytoluene (MNXM1370729; seedM:cpd15118), C14H10N6O9, charge 0, SMILES CC1=C(N=[N+]([O-])C2=CC([N+](=O)[O-])=C(C)C([N+](=O)[O-])=C2)C=C([N+](=O)[O-])C=C1[N+](=O)[O-]
- H2O (WATER; mnx:WATER), H2O, charge 0, SMILES [H]O[H]
- 4-hydroxylamino-2,6-dinitrotoluene (MNXM1803; chebi:20408), C7H7N3O5, charge 0, SMILES CC1=C([N+](=O)[O-])C=C(NO)C=C1[N+](=O)[O-]
- 2-hydroxylamino-4,6-dinitrotoluene (MNXM2475; chebi:19644), C7H7N3O5, charge 0, SMILES CC1=C([N+](=O)[O-])C=C([N+](=O)[O-])C=C1NO
- O2 (MNXM735438; chebi:15379), O2, charge 0, SMILES O=O

The same reaction in each source database:
- ModelSEED rxn11691 (R08037): O2 + 2 4-Hydroxylamino-2,6-dinitrotoluene + 2 2-Hydroxylamino-4,6-dinitrotoluene = 4 H2O + 2 2,4',6,6'-Tetranitro-2',4-azoxytoluene
